Organism: Bacillales
Source: RegPrecise 3
Regulator type: Transcription factor
Regulation mode: activator
Genomes: Bacillus subtilis subsp. subtilis str. 168 (13 genes); Bacillus licheniformis DSM 13 (5 genes); Bacillus pumilus SAFR-032 (7 genes); Bacillus amyloliquefaciens FZB42 (8 genes)
Most common sites: TTGCAGAATGCCGCAA-(16)-TTTCGG, ATGCGGTGTAACGAAA-(7)-TTGCGG, TTGCGGTTAGCCGAAA-(8)-TTGCGG, TTGCGTGCTCCCGAAA-(16)-TTTCGG, TTGCGGTGTCACGCAG-(16)-TTTCGG, TTTCGGCATCCCGCAT-(17)-TTTCGG

Regulated gene orthologs, most conserved first:
- degQ (Degradation enzyme regulation protein DegQ): 4 of 4 genomes (BSU31720, BLi03360, BPUM_2841, RBAM_028800)
- srfAC (Surfactin synthetase subunit 1): 4 of 4 genomes (BSU03480, BLi00401, BPUM_0319, RBAM_003650)
- srfAB (Surfactin synthetase subunit 2): 4 of 4 genomes (BSU03490, BLi00402, BPUM_0320, RBAM_003660)
- rapA (Response regulator aspartate phosphatase): 2 of 4 genomes (BSU12430, RBAM_012450)
- phrA (Secreted inhibitor of the activity of phosphatase RapA): 2 of 4 genomes (BSU12440, RBAM_012460)
- rapC (Response regulator aspartate phosphatase): 2 of 4 genomes (BSU03770, RBAM_004010)
- phrC (Secreted regulator of the activity of phosphatase RapC and competence and sporulation stimulating factor (CSF)): 2 of 4 genomes (BSU03780, RBAM_004020)
- comS (Competence protein S): 2 of 4 genomes (BSU03500, RBAM_003670)
- srfAD (Surfactin synthetase thioesterase subunit (EC 3.1.2.-)): 2 of 4 genomes (BLi00404, BPUM_0324)
- pel (Pectate lyase precursor (EC 4.2.2.2)): 1 of 4 genomes (BSU07560)
- rapF (Response regulator aspartate phosphatase): 1 of 4 genomes (BSU37460)
- phrF (Secreted regulator of the activity of phosphatase RapF): 1 of 4 genomes (BSU37470)
- rapE (Response regulator aspartate phosphatase): 1 of 4 genomes (BSU25830)
- phrE (Regulator of the activity of phosphatase RapE): 1 of 4 genomes (BSU25840)

Regulog: ComA - Bacillales
Biological process: Competence
Effector: ComP, sensor histidine kinase (ComX)
Regulator family: LuxR
